Reaction: carbamoyl phosphate + 3 H(+) + 2 ADP + phosphate = CO2 + 2 ATP + NH4(+) + H2O
Mass and charge balanced.
Compounds:
- carbamoyl phosphate (MNXM138; chebi:58228), CH2NO5P, charge -2, SMILES [H]N([H])C(=O)OP(=O)([O-])[O-]
- H(+) (MNXM1; mnx:PROTON), H, charge 1, SMILES [H+]
- ADP (MNXM40333; chebi:456216), C10H12N5O10P2, charge -3, SMILES NC1=NC=NC2=C1N=CN2[C@@H]1O[C@H](COP(=O)([O-])OP(=O)([O-])[O-])[C@@H](O)[C@H]1O
- phosphate (MNXM9; chebi:43474), HO4P, charge -2, SMILES [H]OP(=O)([O-])[O-]
- CO2 (MNXM13; chebi:16526), CO2, charge 0, SMILES O=C=O
- ATP (MNXM3; chebi:30616), C10H12N5O13P3, charge -4, SMILES NC1=NC=NC2=C1N=CN2[C@@H]1O[C@H](COP(=O)([O-])OP(=O)([O-])OP(=O)([O-])[O-])[C@@H](O)[C@H]1O
- NH4(+) (MNXM729302; chebi:28938), H4N, charge 1, SMILES [H][N+]([H])([H])[H]
- H2O (WATER; mnx:WATER), H2O, charge 0, SMILES [H]O[H]

The same reaction in each source database:
- BiGG: 2 ADP C10H12N5O10P2 + Carbamoyl phosphate + 3 H+ + Phosphate = 2 ATP C10H12N5O13P3 + CO2 CO2 + H2O H2O + Ammonium
- BiGG: 2 ADP C10H12N5O10P2 + 3 H+ + Phosphate + Carbamoyl phosphate = 2 ATP C10H12N5O13P3 + CO2 CO2 + H2O H2O + Ammonium
- KEGG: 2 ATP + Ammonia + CO2 + H2O <=> 2 ADP + Orthophosphate + Carbamoyl phosphate
- SABIO-RK: 2 ATP + H2O + CO2 + NH3 = 2 ADP + Phosphate + Carbamoyl phosphate
- ModelSEED: H2O + 2 ATP + CO2 + NH3 = 2 ADP + Phosphate + 3 H+ + Carbamoylphosphate
- VMH: Water + Carbon dioxide + 2 ATP + Ammonium => 3 h + 2 ADP + hydrogenphosphate + Carbamoyl phosphate

Names: Carbamoyl-phosphate synthase (ammonia); Carbamoyl phosphate synthase (ammonia); carbon-dioxide:ammonia ligase (ADP-forming,carbamate-phosphorylating); Carbon-dioxide:ammonia ligase (ADP-forming,carbamate-phosphorylating); (ADP-forming,carbamate-phosphorylating); Carbon-dioxide:ammonia ligase; R00149; carbamoyl-phosphate synthase (ammonia); carbamoylphosphate synthase; carbamoylphosphate synthase (ammonia); carbamoylphosphate synthetase; carbamylphosphate synthetase; carbamylphosphate synthetase I; carbon-dioxide-ammonia ligase; carbon-dioxide:ammonia ligase (ADP-forming, carbamate-phosphorylating); 6.3.4.16-RXN.m; 6.3.4.16-RXN; reac_131; 6.3.4.16-RXN.d; R_CPS; 6.3.4.16-RXN.w; carbamoyl-phosphate synthase (glutamine-hydrolyzing)
EC numbers: 6.3.4.16 (carbamoyl-phosphate synthase (ammonia)); 6.3.5.5 (carbamoyl-phosphate synthase (glutamine-hydrolyzing))
Source identifiers: BiGG CPS, BiGG CPS_m, KEGG R00149, SABIO-RK 715, ModelSEED rxn00113, ModelSEED rxn19010, ModelSEED rxn30592, ModelSEED rxn31319, ModelSEED rxn35314, ModelSEED rxn38000, VMH r0034
MetaNetX MNXR96884
